MKX (Homo sapiens): relations recorded in Comparative Toxicogenomics Database
This database curates links between chemicals and genes. Its gene-to-gene pairs are inferred by rule, often only because both genes are linked to the same chemical, so the cited papers may not show a direct effect.

MKX has its expression controlled by TGFB1 [PMID 30165855].
MKX is affected by (-)-epigallocatechin 3-gallate [PMID 22079256]; 17beta-estradiol [PMID 23019147, 30165855]; 4,4'-sulfonyldiphenol [PMID 31601247]; 5-fluorouracil [PMID 16510598]; aflatoxin B1 [PMID 27153756]; arsenite(3-) [PMID 23974009]; benzo[a]pyrene [PMID 27901495, 30157460]; bisphenol A [PMID 27685785]; chromium(6+) [PMID 30690063]; cyclosporin A [PMID 20106945, 27989131]; irinotecan [PMID 18927307]; nickel atom [PMID 25583101]; nickel sulfate [PMID 22714537]; octadecanoic acid [PMID 32347412]; perfluorononanoic acid [PMID 32588087]; potassium chromate [PMID 22079256, 22714537]; sodium arsenite [PMID 25879800]; trichostatin A [PMID 24935251]; valproic acid [PMID 24935251, 29154799].